Fibroblasts
Organism: Homo sapiens
Source: PanglaoDB, cell type

Members (179):
- ABI3, ACKR3, ADAM33, ADAMTS10, ADAMTS5, ANGPTL2, ARAP1, ASPN, C1S, CCL11, CCL19, CCN2, CCN3, CCN4, CCR2, CD248, CD300E, CD40, CD44, CD55, CDH11, CEBPB, CELA1, CKAP4, CLEC3B, COL12A1, COL13A1, COL14A1, COL15A1, COL1A1, COL1A2, COL3A1, COL4A3, COL4A4, COL5A1, COL5A2, COL6A2, COL6A3, COL7A1, COL8A1, COPZ2, CTHRC1, CTSK, CXCL14, CXCL3, CXCL8, CYP1B1, DCN, DDR2, DKK1
- DKK3, DPEP1, DPT, EDN3, EFEMP1, EGR1, ELN, EN1, ENO3, ENTPD2, ERCC1, FABP4, FAP, FBLN2, FBLN7, FBN1, FGF2, FGR, FIBIN, FKBP10, FKBP7, FLI1, FMO2, FN1, FOSB, FOSL2, FOXF1, FRZB, FSTL1, GJB2, GREM1, GSN, GSTM5, HAS1, HCK, HGF, HHIP, HIF1A, IGF1, IGFBP3, IGFBP6, IL1R1, IL34, IL6, INMT, ITGAL, ITIH5, KLF2, KLF4, KLF6
- KLF9, LAMA2, LAMB1, LAMC1, LOX, LRRK1, LUM, MDK, MEDAG, MEOX1, MFAP5, MGP, MMP14, MMP2, MMP23B, MMP3, NFAT5, NFATC1, NFKB1, NGF, NNMT, NOX4, NR2F6, NR4A1, NR4A2, NT5E, OAF, P4HA1, P4HTM, PALLD, PAMR1, PBX1, PCSK6, PDGFRA, PDGFRB, PENK, PI16, PIP4K2A, PKD2, PLXNA1, POSTN, PRG4, PRKCD, PRRX1, PTCH1, PTX3, Q8K023, Q91ZE5, Q91ZX1, Q99N05
- Q9WU67, RARRES2, RIPK3, RUNX1, S100A4, SCARA5, SERPINB10, SERPINH1, SLC6A13, SNHG18, SPARC, SPON2, STAT3, TBX18, TBX20, TCF21, TCF4, THBS2, THY1, TNFRSF1B, TNXB, TREML4, TWIST2, UCP2, VEGFA, VIM, VTN, WIF1, ZEB2